Organism: Arthrobacter sp. (strain FB24)

Member: 2-succinyl-5-enolpyruvyl-6-hydroxy-3-cyclohexene-1-carboxylate synthase, gene menD (Arth_3138), UniProt A0JZP6, EC 2.2.1.9
  isochorismate + 2-oxoglutarate + H(+) = 5-enolpyruvoyl-6-hydroxy-2-succinyl-cyclohex-3-ene-1-carboxylate + CO2 [RHEA:25593]
  Cofactors: Mg(2+), Mn(2+), thiamine diphosphate
  Function: Catalyzes the thiamine diphosphate-dependent decarboxylation of 2-oxoglutarate and the subsequent addition of the resulting succinic semialdehyde-thiamine pyrophosphate anion to isochorismate to yield 2-succinyl-5-enolpyruvyl-6-hydroxy-3-cyclohexene-1-carboxylate (SEPHCHC).
  Evidence for the pathway: by sequence model

Pathway: menaquinone biosynthesis (quinol/quinone metabolism) in Arthrobacter sp. (strain FB24).
